# Glucomannan
KEGG glycan G11598
Also called: (Glc)3 (Man)1 (*)2

Properties:
- Composition: (Glc)3 (Man)1 (*)2

Classification:
- Compounds with biological roles > Carbohydrates > Polysaccharides > Heteropolysaccharides

Comment:
- The ratio of Man:Glc is 2:1 ~ 3:1.
- Same as: C01810

Cross-references:
- GlyTouCan: G40777WT
